Reaction: O2 + Reduced flavoprotein + 5-Methoxy-N,N-diisopropyltryptamine <-> H2O + 2-Propanol + Oxidized flavoprotein + 5-Methoxy-N-isopropyltryptamine (SABIO-RK)
MetaNetX Reaction: MNXR129348

Homo sapiens: unspecific monooxygenase (EC 1.14.14.1).
  5-Methoxy-N,N-diisopropyltryptamine + O2 + Reduced flavoprotein => H2O + 5-Methoxy-N-isopropyltryptamine + Oxidized flavoprotein + 2-Propanol; rate law Michaelis-Menten; recombinant; pH 7.4, 37 °C; Vmax 0.01717 mol s^-1 mol^-1, Km(5-Methoxy-N,N-diisopropyltryptamine) 4.24e-06 M, concentration(5-Methoxy-N,N-diisopropyltryptamine) 1e-07 to 0.002 M, concentration(unknown compound) 5e-09 to 1.25e-07 M, Vmax/Km(5-Methoxy-N,N-diisopropyltryptamine) 4167 M^-1 s^-1
Rattus norvegicus: unspecific monooxygenase (EC 1.14.14.1).
  Reduced flavoprotein + O2 + 5-Methoxy-N,N-diisopropyltryptamine => 2-Propanol + H2O + Oxidized flavoprotein + 5-Methoxy-N-isopropyltryptamine; rate law Michaelis-Menten; recombinant; pH 7.4, 37 °C; Vmax/Km(5-Methoxy-N,N-diisopropyltryptamine) 1000 M^-1 s^-1, concentration(5-Methoxy-N,N-diisopropyltryptamine) 1e-07 to 0.002 M, Vmax 0.007 mol s^-1 mol^-1, Km(5-Methoxy-N,N-diisopropyltryptamine) 7.98e-06 M, concentration(unknown compound) 5e-09 to 1.25e-07 M
  5-Methoxy-N,N-diisopropyltryptamine + O2 + Reduced flavoprotein => 2-Propanol + 5-Methoxy-N-isopropyltryptamine + Oxidized flavoprotein + H2O; rate law Michaelis-Menten; recombinant; pH 7.4, 37 °C; Vmax/Km(5-Methoxy-N,N-diisopropyltryptamine) 8167 M^-1 s^-1, Km(5-Methoxy-N,N-diisopropyltryptamine) 5.36e-05 M, concentration(unknown compound) 5e-09 to 1.25e-07 M, Vmax 0.4267 mol s^-1 mol^-1, concentration(5-Methoxy-N,N-diisopropyltryptamine) 1e-07 to 0.002 M
  Reduced flavoprotein + O2 + 5-Methoxy-N,N-diisopropyltryptamine => Oxidized flavoprotein + H2O + 2-Propanol + 5-Methoxy-N-isopropyltryptamine; rate law Michaelis-Menten; recombinant; pH 7.4, 37 °C; concentration(unknown compound) 5e-09 to 1.25e-07 M, concentration(5-Methoxy-N,N-diisopropyltryptamine) 1e-07 to 0.002 M, Vmax 0.3467 mol s^-1 mol^-1, Vmax/Km(5-Methoxy-N,N-diisopropyltryptamine) 2333 M^-1 s^-1, Km(5-Methoxy-N,N-diisopropyltryptamine) 0.000161 M
  5-Methoxy-N,N-diisopropyltryptamine + O2 + Reduced flavoprotein => H2O + Oxidized flavoprotein + 2-Propanol + 5-Methoxy-N-isopropyltryptamine; rate law Michaelis-Menten; recombinant; pH 7.4, 37 °C; Vmax/Km(5-Methoxy-N,N-diisopropyltryptamine) 5833 M^-1 s^-1, concentration(5-Methoxy-N,N-diisopropyltryptamine) 1e-07 to 0.002 M, Km(5-Methoxy-N,N-diisopropyltryptamine) 0.00045 M, concentration(unknown compound) 5e-09 to 1.25e-07 M, Vmax 2.55 mol s^-1 mol^-1
  5-Methoxy-N,N-diisopropyltryptamine + Reduced flavoprotein + O2 => Oxidized flavoprotein + H2O + 2-Propanol + 5-Methoxy-N-isopropyltryptamine; rate law Michaelis-Menten; recombinant; pH 7.4, 37 °C; Vmax/Km(5-Methoxy-N,N-diisopropyltryptamine) 216.7 M^-1 s^-1, Vmax 0.01267 mol s^-1 mol^-1, concentration(unknown compound) 5e-09 to 1.25e-07 M, concentration(5-Methoxy-N,N-diisopropyltryptamine) 1e-07 to 0.002 M, Km(5-Methoxy-N,N-diisopropyltryptamine) 5.96e-05 M
  Reduced flavoprotein + O2 + 5-Methoxy-N,N-diisopropyltryptamine => 2-Propanol + H2O + Oxidized flavoprotein + 5-Methoxy-N-isopropyltryptamine; rate law Michaelis-Menten; recombinant; pH 7.4, 37 °C; concentration(unknown compound) 5e-09 to 1.25e-07 M, Vmax/Km(5-Methoxy-N,N-diisopropyltryptamine) 500 M^-1 s^-1, concentration(5-Methoxy-N,N-diisopropyltryptamine) 1e-07 to 0.002 M, Vmax 0.225 mol s^-1 mol^-1, Km(5-Methoxy-N,N-diisopropyltryptamine) 0.00042 M
  O2 + 5-Methoxy-N,N-diisopropyltryptamine + Reduced flavoprotein => 5-Methoxy-N-isopropyltryptamine + Oxidized flavoprotein + H2O + 2-Propanol; rate law Michaelis-Menten; pH 7.4, 37 °C; concentration(unknown compound) 0.05 mg/ml, Km(5-Methoxy-N,N-diisopropyltryptamine) 0.000445 ± 7.2e-05 M, Vmax 8.417e-08 ± 2.417e-08 mol s^-1 g^-1, Vmax/Km(5-Methoxy-N,N-diisopropyltryptamine) 0.0001883 ± 3.833e-05 l g^-1 s^-1, concentration(5-Methoxy-N,N-diisopropyltryptamine) 1e-07 to 0.002 M
  5-Methoxy-N,N-diisopropyltryptamine + Reduced flavoprotein + O2 => H2O + 5-Methoxy-N-isopropyltryptamine + Oxidized flavoprotein + 2-Propanol; rate law Michaelis-Menten; pH 7.4, 37 °C; Vmax 5.567e-08 ± 3.667e-09 mol s^-1 g^-1, concentration(5-Methoxy-N,N-diisopropyltryptamine) 1e-07 to 0.002 M, Km(5-Methoxy-N,N-diisopropyltryptamine) 0.000288 ± 8e-06 M, concentration(unknown compound) 0.05 mg/ml, Vmax/Km(5-Methoxy-N,N-diisopropyltryptamine) 0.0001917 ± 1.667e-05 l g^-1 s^-1
  Reduced flavoprotein + 5-Methoxy-N,N-diisopropyltryptamine + O2 => 5-Methoxy-N-isopropyltryptamine + Oxidized flavoprotein + H2O + 2-Propanol; rate law Michaelis-Menten; pH 7.4, 37 °C; concentration(5-Methoxy-N,N-diisopropyltryptamine) 1e-07 to 0.002 M, concentration(unknown compound) 0.05 mg/ml, Km(5-Methoxy-N,N-diisopropyltryptamine) 0.000403 ± 0.000143 M, Vmax 2.967e-08 ± 1.483e-08 mol s^-1 g^-1, Vmax/Km(5-Methoxy-N,N-diisopropyltryptamine) 7.133e-05 ± 1.133e-05 l g^-1 s^-1